Synthetic Perturbations in IL6 Biological Circuit Induces Dynamical Cellular Response
Synthetic Perturbations in IL6 Biological Circuit Induces Dynamical Cellular Response. Bhavnita Soni, et al. Molecules. 2022 Jan;27(1):124. PMC8746995, F3

Refinement of TLR2-TLR6 and IL6 signaling pathway: (a) Mathematical model of M2 phenotype representing higher production of Anti-inflammatory factors (AIF) and SOCS1, (b) Mathematical model of M1 phenotype depicting higher production of iNOS and SOCS3 at the end of 80 min simulation.
